Curated chemical-gene interactions, Comparative Toxicogenomics Database
Organism: Mus musculus

Interactions in context:
- the compound inhibits the reaction [Carbachol promotes the reaction [CHRM2 protein results in increased abundance of Inositol 1,4,5-Trisphosphate]] (PMID 19002953)

Compound: otenzepad (MeSH C048593)
